# Ciliated cells
Organism: Homo sapiens
Source: PanglaoDB, cell type

Members (17):
APPL2, ATP5MK, CCDC17, CCDC181, CCDC39, CIMAP1B, CYP2S1, DRC12, FAM161A, FAM177A1, FOXJ1, LRRC23, Q8VCT4, SCGB1A1, SEC14L3, TMEM212, TUBB4B